Organisms with evidence: Arabidopsis thaliana col, Escherichia coli K-12 substr. MG1655, Homo sapiens, Methanocaldococcus jannaschii, Rattus norvegicus
Source: MetaCyc

Reactions in order:
1. 3-phospho-D-glycerate + NAD+ <=> H+ + 3-phosphooxypyruvate + NADH (EC 1.1.1.95)
   enzyme: 3-phosphoglycerate dehydrogenase [Arabidopsis thaliana], encoded by PGDH (At1g17745); located in chloroplast
   enzyme: D-3-phosphoglycerate dehydrogenase [Escherichia coli], encoded by serA (b2913); inhibited by glycine (allosteric), L-serine (allosteric); located in cytosol
   enzyme: 3-phosphoglycerate dehydrogenase [Rattus norvegicus], encoded by Phgdh (O08651)
   enzyme: phosphoglycerate dehydrogenase [Trichomonas vaginalis], encoded by PGDH1 (A2DLU8)
   enzyme: D-3-phosphoglycerate dehydrogenase [Homo sapiens], encoded by PHGDH (O43175)
2. L-glutamate + 3-phosphooxypyruvate <=> O-phospho-L-serine + 2-oxoglutarate (EC 2.6.1.52)
   enzyme: phosphoserine transaminase [Trichomonas vaginalis], encoded by PSAT1 (A2FXW5); cofactors: pyridoxal 5'-phosphate
   enzyme: phosphoserine aminotransferase, gene not recorded (protein phosphoserine aminotransferase 1)
   enzyme: phosphoserine aminotransferase [Methanocaldococcus jannaschii], encoded by serC (MJ0959); cofactors: pyridoxal 5'-phosphate
   enzyme: phosphoserine aminotransferase [Arabidopsis thaliana], encoded by PSAT (At4g35630); located in chloroplast
   enzyme: phosphoserine aminotransferase [Methanosarcina acetivorans], encoded by serC (MA_2304)
   enzyme: phosphoserine aminotransferase [Homo sapiens], encoded by PSAT1 (Q9Y617)
   enzyme: 3-phosphoserine aminotransferase [Escherichia coli], encoded by serC (b0907); cofactors: pyridoxal 5'-phosphate; located in cytosol
   enzyme: phosphoserine transaminase [Rattus norvegicus], encoded by Psat1
3. O-phospho-L-serine + H2O => L-serine + phosphate (EC 3.1.3.3)
   enzyme: 3-phospho-L-serine phosphatase [Escherichia coli], encoded by phoA (b0383); located in periplasm (sensu Gram-negative Bacteria)
   enzyme: 3-phosphoserine phosphatase [Arabidopsis thaliana], encoded by PSP (At1g18640); inhibited by L-serine; located in chloroplast
   enzyme: 3-phosphoserine phosphatase [Escherichia coli], encoded by aphA (b4055); located in periplasm (sensu Gram-negative Bacteria)
   enzyme: phosphoserine phosphatase [Escherichia coli], encoded by serB (b4388); cofactors: Mg2+; inhibited by fluoride, L-serine; located in cytosol
   enzyme: L-3-phosphoserine phosphatase [Homo sapiens], encoded by PSPH (P78330)

Genes (14): PGDH, serA, Phgdh, PGDH1, PHGDH, PSAT1, serC, PSAT, Psat1, phoA, PSP, aphA, serB, PSPH

Pathway name: L-serine biosynthesis I

Identifier: SERSYN-PWY
Pathway class: L-serine Biosynthesis
Part of: superpathway of L-serine and glycine biosynthesis I; superpathway of sulfate assimilation and cysteine biosynthesis
Linked pathways: 3-phospho-D-glycerate -> glycolysis I (from glucose 6-phosphate); L-serine -> L-tryptophan biosynthesis -> glycine biosynthesis I -> L-cysteine biosynthesis I; 3-phospho-D-glycerate -> Glycolysis
Expected taxonomic range: Archaea; Eukaryota; Bacteria
References: PMID 11354602

Summary:
About This Pathway

Serine biosynthesis is a major metabolic pathway in Escherichia coli K-12. Its end product, L-serine, is not only used in protein synthesis, but also as a precursor for the biosynthesis of glycine, cysteine, tryptophan, and phospholipids. In addition, it directly or indirectly serves as a source of one-carbon units for the biosynthesis of various compounds.

Regulation of the pathway is mainly accomplished by feedback inhibition of the enzyme that catalyzes the first committed step, D-3-phosphoglycerate dehydrogenase. The second enzyme in the pathway, 3-phosphoserine aminotransferase, requires pyridoxal 5'-phosphate (PLP) as a cofactor and is also required for the biosynthesis of PLP itself. Thus the cell must ensure that the supply of PLP is adequate. Little biochemical work has been done on the final enzyme of the pathway, phosphoserine phosphatase.

Review: Stauffer, G., Regulation of Serine, Glycine, and One-Carbon Biosynthesis. Module 3.6.1.2, in [ECOSAL].

Serine Biosynthesis in Plants

Serine biosynthesis in plants proceeds by two pathways, the so called phosphorylated pathway and the glycolate pathway. In the phosphorylated pathway (depicted here), serine is derived from 3-phosphoglycerate, an intermediate of glycolysis. This pathway also operates in bacteria, yeast, and animals. In the glycolate pathway, which is part of photorespiration ( photorespiration), serine is derived from glycolate via glycine. The glycolate pathway dominates in the photosynthetic tissues. Most of the serine produced in this pathway continues with the photorespiration pathway and is returned to Calvin cycle via hydroxypyruvate and glycerate. The phosphorylated pathway is thought to contribute to serine biosynthesis in the dark and in non-photosynthetic tissues. Genes of the phosphorylated pathway are upregulated by high salinity, flood and cold. It indicates that the phosphorylated pathway is also important in supplying serine under environmental stresses.
